Organism: Homo sapiens
Location: Membrane; Single-pass type I membrane protein
General function: Involved in calcium ion binding
Specific function: Potential calcium-dependent cell-adhesion protein. May be involved in the establishment and maintenance of specific neuronal connections in the brain
Domains: Cadherin (PF00028), Cadherin_2 (PF08266)

Associated metabolites
Calcium

Gene Ontology
Component: cell part; membrane; plasma membrane
Function: ion binding; cation binding; metal ion binding; binding; calcium ion binding
Process: cellular process; cell adhesion; cell-cell adhesion; homophilic cell adhesion

References
PMID 14702039, PMID 15489334, PMID 12665801, PMID 15372022, PMID 10997877, PMID 11230163, PMID 11322959

Protein: Protocadherin beta-16 (gene PCDHB16, UniProt Q9NRJ7, HMDBP07906, locus 5q31); also called PCDH-beta-16, Protocadherin-3X